Ligand: dubermatinib
Type: synthetic organic

Targets:
1. aurora kinase A [AURKA] (inhibitor, inhibition; pIC50 8.5; human; PMID 22247788)
2. aurora kinase B [AURKB] (inhibitor, inhibition; pIC50 7.9; human; PMID 22247788)
3. AXL receptor tyrosine kinase [AXL] (inhibitor, inhibition; pIC50 7.6; human; PMID 22247788)